MNXR152297: L-phenylalanine,tetrahydrobiopterin:oxygen oxidoreductase (4-hydroxylating)

Reaction: (6R)-L-erythro-5,6,7,8-tetrahydrobiopterin + O2 + L-phenylalanine = (6R)-L-erythro-6,7-dihydrobiopterin + L-tyrosine + H2O
Mass and charge balanced.
EC numbers: 1.14.16.1 (phenylalanine 4-monooxygenase)

The same reaction in each source database:
- KEGG R01795 (L-phenylalanine,tetrahydrobiopterin:oxygen oxidoreductase (4-hydroxylating)): Tetrahydrobiopterin + L-Phenylalanine + Oxygen <=> Dihydrobiopterin + L-Tyrosine + H2O
- Rhea 30787: (6R)-L-erythro-5,6,7,8-tetrahydrobiopterin + L-phenylalanine + O2 = (6R)-L-erythro-6,7-dihydrobiopterin + L-tyrosine + H2O
- ModelSEED rxn01315 (L-Phenylalanine,tetrahydrobiopterin:oxygen oxidoreductase (4-hydroxylating); (4-hydroxylating); L-Phenylalanine,tetrahydrobiopterin:oxygen oxidoreductase; R01795; phenylalanine 4-monooxygenase): O2 + L-Phenylalanine + Tetrahydrobiopterin = H2O + L-Tyrosine + Dihydrobiopterin
- VMH PHE4MO: O2 + L-phenylalanine + 5,6,7,8-tetrahydrobiopterin => Water + L-tyrosine + 6,7-dihydrobiopterin
- VMH r0399: O2 + 5,6,7,8-tetrahydrobiopterin + L-phenylalanine => Water + 6,7-dihydrobiopterin + L-tyrosine
